pparab, peroxisome proliferator-activated receptor alpha b (Danio rerio)

Lipid-related gene in the LIPID MAPS Proteome Database (LMP012035). Gene ID 557714. UniProt A6XMH7.

Synonyms: ppara; ppara1; pparal; PPAR[a]
Similarity: Belongs to the nuclear hormone receptor family.
Similarity: Contains nuclear receptor DNA-binding domain.
GO function: ligand-activated sequence-specific DNA binding RNA polymerase II transcription factor activity (IEA); sequence-specific DNA binding (IEA); steroid hormone receptor activity (IEA); zinc ion binding (IEA)
GO component: nucleus (IEA)
Domains: Nuclear hormone receptor, ligand-binding; Nuclear hormone receptor, ligand-binding, core; Peroxisome proliferator-activated receptor; Peroxisome proliferator-activated receptor, alpha; Steroid hormone receptor; Zinc finger, NHR/GATA-type; Zinc finger, nuclear hormone receptor-type